Pathway: protein lipoylation via endogenous pathway
Organism: Rhizobium etli (strain ATCC 51251 / DSM 11541 / JCM 21823 / NBRC 15573 / CFN 42)

Class: Protein modification

Sub-pathway: protein N(6)-(lipoyl)lysine from octanoyl-[acyl-carrier-protein]
Step 1 of 2: Octanoyltransferase, gene lipB (RHE_CH02223), UniProt Q2K833, EC 2.3.1.181
  octanoyl-[ACP] + L-lysyl-[protein] = N(6)-octanoyl-L-lysyl-[protein] + holo-[ACP] + H(+) [RHEA:17665]
  Location: Cytoplasm
  Function: Catalyzes the transfer of endogenously produced octanoic acid from octanoyl-acyl-carrier-protein onto the lipoyl domains of lipoate-dependent enzymes. Lipoyl-ACP can also act as a substrate although octanoyl-ACP is likely to be the physiological substrate.
  Evidence for the pathway: by sequence model
Step 2 of 2: Lipoyl synthase, gene lipA (RHE_CH01941), UniProt Q2K8V9, EC 2.8.1.8
  [[Fe-S] cluster scaffold protein carrying a second [4Fe-4S](2+) cluster] + N(6)-octanoyl-L-lysyl-[protein] + 2 oxidized [2Fe-2S]-[ferredoxin] + 2 S-adenosyl-L-methionine + 4 H(+) = [[Fe-S] cluster scaffold protein] + N(6)-[(R)-dihydrolipoyl]-L-lysyl-[protein] + 4 Fe(3+) + 2 hydrogen sulfide + 2 5'-deoxyadenosine + 2 L-methionine + 2 reduced [2Fe-2S]-[ferredoxin] [RHEA:16585]
  Cofactors: [4Fe-4S] cluster
  Location: Cytoplasm
  Evidence for the pathway: by sequence model
